polyglutamine
Caenorhabditis elegans, Comparative Toxicogenomics Database, MeSH C097188

Interactions in context:
- ATF-4 gene mutant form results in increased susceptibility to polyglutamine (PMID 28861715)

Effects on cell and tissue processes:
- ATF-4 gene mutant form promotes the reaction [polyglutamine results in increased inclusion body assembly], in Body Regions (PMID 28861715)
- polyglutamine results in increased inclusion body assembly, in Body Regions (PMID 28861715)
